Enzyme class EC 1.5.99.-: Oxidoreductases > Acting on the CH-NH group of donors > With other acceptors

Members:

- EC 1.5.99.1: Transferred entry: 1.5.8.3 (sarcosine dehydrogenase)
- EC 1.5.99.2: Transferred entry: 1.5.8.4 (dimethylglycine dehydrogenase)
- EC 1.5.99.3: L-pipecolate dehydrogenase. L-pipecolate + A = L-1-piperideine-6-carboxylate + AH2 + H(+)
- EC 1.5.99.4: nicotine 6-hydroxylase. (S)-nicotine + A + H2O = (S)-6-hydroxynicotine + AH2
- EC 1.5.99.5: methylglutamate dehydrogenase. N-methyl-L-glutamate + A + H2O = formaldehyde + L-glutamate + AH2
- EC 1.5.99.6: spermidine dehydrogenase. spermidine + A + H2O = 4-aminobutanal + propane-1,3-diamine + AH2
- EC 1.5.99.7: Transferred entry: 1.5.8.2 (trimethylamine dehydrogenase)
- EC 1.5.99.8: Transferred entry: 1.5.5.2 (proline dehydrogenase)
- EC 1.5.99.9: Transferred entry: 1.5.98.1 (methylenetetrahydromethanopterin dehydrogenase)
- EC 1.5.99.10: Transferred entry: 1.5.8.1 (dimethylamine dehydrogenase)
- EC 1.5.99.11: Transferred entry: 1.5.98.2 (5,10-methylenetetrahydromethanopterin reductase)
- EC 1.5.99.12: cytokinin dehydrogenase. N(6)-dimethylallyladenine + A + H2O = 3-methyl-2-butenal + adenine + AH2
- EC 1.5.99.13: D-proline dehydrogenase. D-proline + A = 1-pyrroline-2-carboxylate + AH2
- EC 1.5.99.14: 6-hydroxypseudooxynicotine dehydrogenase. 6-hydroxypseudooxynicotine + A + H2O = 2,6-dihydroxypseudooxynicotine + AH2
- EC 1.5.99.15: dihydromethanopterin reductase (acceptor). 5,6,7,8-tetrahydromethanopterin + A = 7,8-dihydromethanopterin + AH2
- EC 1.5.99.16: 2-(methylaminoethyl)phosphonate dehydrogenase (acceptor). 2-(methylaminoethyl)phosphonate + A + H2O = phosphonoacetaldehyde + methylamine + AH2
